One subsystem of Ankrah2021 - Genome scale metabolic model of Drosophila gut microbe Acetobacter fabarum (BioModels MODEL2002040002), a genome-scale metabolic model of Acetobacter fabarum: 154 reactions and 65 genes.

reaction | equation | compartment | EC | gene rule | PMID
ALAGLUabc | L-alanyl-L-glutamate [extracellular] + ATP [cytoplasm] + H2O [cytoplasm] → ADP [cytoplasm] + L-alanyl-L-glutamate [cytoplasm] + H+ [cytoplasm] + Phosphate [cytoplasm] | several | - | HK20_04030 or HK20_04035 | -
ALATHRabc | L-alanyl-L-threonine [extracellular] + ATP [cytoplasm] + H2O [cytoplasm] → ADP [cytoplasm] + L-alanyl-L-threonine [cytoplasm] + H+ [cytoplasm] + Phosphate [cytoplasm] | several | - | HK20_04030 or HK20_04035 | -
GLYASNabc | ATP [cytoplasm] + Glycyl-L-asparagine [extracellular] + H2O [cytoplasm] → ADP [cytoplasm] + Glycyl-L-asparagine [cytoplasm] + H+ [cytoplasm] + Phosphate [cytoplasm] | several | - | HK20_04030 or HK20_04035 | -
GLYASPabc | ATP [cytoplasm] + Glycyl-L-aspartate [extracellular] + H2O [cytoplasm] → ADP [cytoplasm] + Glycyl-L-aspartate [cytoplasm] + H+ [cytoplasm] + Phosphate [cytoplasm] | several | - | HK20_04030 or HK20_04035 | -
Gly-Cys ABC transporters | ATP [cytoplasm] + Gly-Cys [extracellular] + H2O [cytoplasm] → ADP [cytoplasm] + Gly-Cys [cytoplasm] + H+ [cytoplasm] + Phosphate [cytoplasm] | several | - | HK20_04030 or HK20_04035 | -
GLYGLUabc | ATP [cytoplasm] + Glycyl-L-glutamate [extracellular] + H2O [cytoplasm] → ADP [cytoplasm] + Glycyl-L-glutamate [cytoplasm] + H+ [cytoplasm] + Phosphate [cytoplasm] | several | - | HK20_04030 or HK20_04035 | -
Transport of Glycylleucine by the apical PEPT1 amino acid transporters across the brush border cells of the enterocytes of the intestine and renal cells | ATP [cytoplasm] + Glycylleucine [extracellular] + H2O [cytoplasm] → ADP [cytoplasm] + Glycylleucine [cytoplasm] + H+ [cytoplasm] + Phosphate [cytoplasm] | several | - | HK20_04030 or HK20_04035 | -
GLYPHEabc | ATP [cytoplasm] + Glycylphenylalanine [extracellular] + H2O [cytoplasm] → ADP [cytoplasm] + Glycylphenylalanine [cytoplasm] + H+ [cytoplasm] + Phosphate [cytoplasm] | several | - | HK20_04030 or HK20_04035 | -
GLYPROabc | ATP [cytoplasm] + Glycylproline [extracellular] + H2O [cytoplasm] → ADP [cytoplasm] + Glycylproline [cytoplasm] + H+ [cytoplasm] + Phosphate [cytoplasm] | several | - | HK20_04030 or HK20_04035 | -
Gly-Try ABC transporters | ATP [cytoplasm] + Glycyl-L-tyrosine [extracellular] + H2O [cytoplasm] → ADP [cytoplasm] + Glycyl-L-tyrosine [cytoplasm] + H+ [cytoplasm] + Phosphate [cytoplasm] | several | - | HK20_04030 or HK20_04035 | -
METALAabc | ATP [cytoplasm] + H2O [cytoplasm] + L-methionyl-L-alanine [extracellular] → ADP [cytoplasm] + H+ [cytoplasm] + L-methionyl-L-alanine [cytoplasm] + Phosphate [cytoplasm] | several | - | HK20_04030 or HK20_04035 | -
ALAt3 | L-Alanine [cytoplasm] + H+ [extracellular] → L-Alanine [extracellular] + H+ [cytoplasm] | several | - | - | -
Arginine/ornithine antiporter | L-Arginine [extracellular] + Ornithine [cytoplasm] ⇌ L-Arginine [cytoplasm] + Ornithine [extracellular] | several | - | HK20_03055 | -
ASNt2 | L-Asparagine [extracellular] + H+ [extracellular] ⇌ L-Asparagine [cytoplasm] + H+ [cytoplasm] | several | - | HK20_00510 | -
ASPt2 | L-Aspartate [extracellular] + H+ [extracellular] → L-Aspartate [cytoplasm] + H+ [cytoplasm] | several | - | HK20_04980 | -
CYSt3 | L-Cysteine [cytoplasm] + H+ [extracellular] → L-Cysteine [extracellular] + H+ [cytoplasm] | several | - | - | -
D-Alanine transport via diffusion (extracellular to periplasm) | D-Alanine [periplasm] ⇌ D-Alanine [extracellular] | several | - | - | -
D-serine transport via proton symport | H+ [extracellular] + D-Serine [extracellular] ⇌ H+ [cytoplasm] + D-Serine [cytoplasm] | several | - | - | -
GLNt2 | L-Glutamine [extracellular] + H+ [extracellular] ⇌ L-Glutamine [cytoplasm] + H+ [cytoplasm] | several | - | - | -
GLUt2 | L-Glutamate [extracellular] + H+ [extracellular] ⇌ L-Glutamate [cytoplasm] + H+ [cytoplasm] | several | - | - | -
GLYt2 | Glycine [extracellular] + H+ [extracellular] ⇌ Glycine [cytoplasm] + H+ [cytoplasm] | several | - | - | -
HISt3 | H+ [extracellular] + L-Histidine [cytoplasm] → H+ [cytoplasm] + L-Histidine [extracellular] | several | - | - | -
ILEt3 | H+ [extracellular] + L-Isoleucine [cytoplasm] → H+ [cytoplasm] + L-Isoleucine [extracellular] | several | - | - | -
LEUt3 | H+ [extracellular] + L-Leucine [cytoplasm] → H+ [cytoplasm] + L-Leucine [extracellular] | several | - | - | -
LYSt3 | H+ [extracellular] + L-Lysine [cytoplasm] → H+ [cytoplasm] + L-Lysine [extracellular] | several | - | HK20_02970 or HK20_04895 | -
D-methionine transport via ABC system | ATP [cytoplasm] + H2O [cytoplasm] + D-Methionine [extracellular] → ADP [cytoplasm] + H+ [cytoplasm] + D-Methionine [cytoplasm] + Phosphate [cytoplasm] | several | - | HK20_00040 and HK20_00035 and HK20_00030 | -
PHEt2 | H+ [extracellular] + L-Phenylalanine [extracellular] ⇌ H+ [cytoplasm] + L-Phenylalanine [cytoplasm] | several | - | HK20_09980 | -
PROt2 | H+ [extracellular] + L-Proline [extracellular] ⇌ H+ [cytoplasm] + L-Proline [cytoplasm] | several | - | HK20_08325 or HK20_09955 | -
SERt2 | H+ [extracellular] + L-Serine [extracellular] ⇌ H+ [cytoplasm] + L-Serine [cytoplasm] | several | - | - | -
THRt3 | H+ [extracellular] + L-Threonine [cytoplasm] → H+ [cytoplasm] + L-Threonine [extracellular] | several | - | - | -
TRPt2 | H+ [extracellular] + L-Tryptophan [extracellular] ⇌ H+ [cytoplasm] + L-Tryptophan [cytoplasm] | several | - | HK20_09980 | -
TYRt2 | H+ [extracellular] + L-Tyrosine [extracellular] ⇌ H+ [cytoplasm] + L-Tyrosine [cytoplasm] | several | - | HK20_09980 | -
VALt3 | H+ [extracellular] + L-Valine [cytoplasm] → H+ [cytoplasm] + L-Valine [extracellular] | several | - | - | -
26DAPMt3 | meso-2,6-Diaminoheptanedioate [cytoplasm] + H+ [extracellular] → meso-2,6-Diaminoheptanedioate [extracellular] + H+ [cytoplasm] | several | - | - | -
Ammonia reversible transport | Ammonium [extracellular] ⇌ Ammonium [cytoplasm] | several | - | HK20_11970 | -
Nitrite transport via diffusion (extracellular to periplasm) | Nitrite [extracellular] ⇌ Nitrite [periplasm] | several | - | - | -
Nitrite transport in via proton symport, reversible (periplasm) | H+ [periplasm] + Nitrite [periplasm] ⇌ H+ [cytoplasm] + Nitrite [cytoplasm] | several | - | HK20_05260 | -
NO3abc | ATP [cytoplasm] + H2O [cytoplasm] + Nitrate [extracellular] → ADP [cytoplasm] + H+ [cytoplasm] + Nitrate [cytoplasm] + Phosphate [cytoplasm] | several | - | HK20_12615 or HK20_08540 | -
Urea transport via diffusion (extracellular to periplasm) | Urea [extracellular] ⇌ Urea [periplasm] | several | - | - | -
Urea transport via facilitate diffusion (periplasm) | Urea [periplasm] ⇌ Urea [cytoplasm] | several | - | - | -
BUTSO3abc | ATP [cytoplasm] + butanesulfonate [extracellular] + H2O [cytoplasm] → ADP [cytoplasm] + butanesulfonate [cytoplasm] + H+ [cytoplasm] + Phosphate [cytoplasm] | several | - | HK20_08545 | -
ETHSO3abc | ATP [cytoplasm] + ethanesulfonate [extracellular] + H2O [cytoplasm] → ADP [cytoplasm] + ethanesulfonate [cytoplasm] + H+ [cytoplasm] + Phosphate [cytoplasm] | several | - | HK20_08545 | -
GLYBt2 | Glycine betaine [extracellular] + H+ [extracellular] ⇌ Glycine betaine [cytoplasm] + H+ [cytoplasm] | several | - | HK20_08325 or HK20_09955 | -
Hexanesulfonate transport via ABC system | ATP [cytoplasm] + H2O [cytoplasm] + Hexanesulfonate [extracellular] → ADP [cytoplasm] + H+ [cytoplasm] + Hexanesulfonate [cytoplasm] + Phosphate [cytoplasm] | several | - | HK20_08545 | -
ISETACabc | ATP [cytoplasm] + H2O [cytoplasm] + Isethionic acid [extracellular] → ADP [cytoplasm] + H+ [cytoplasm] + Isethionic acid [cytoplasm] + Phosphate [cytoplasm] | several | - | HK20_08545 | -
Cysteate transport via ABC system | L-Cysteate [extracellular] + ATP [cytoplasm] + H2O [cytoplasm] → L-Cysteate [cytoplasm] + ADP [cytoplasm] + H+ [cytoplasm] + Phosphate [cytoplasm] | several | - | HK20_08545 | -
Methanesulfonate transport via ABC system | ATP [cytoplasm] + H2O [cytoplasm] + methanesulfonate [extracellular] → ADP [cytoplasm] + H+ [cytoplasm] + methanesulfonate [cytoplasm] + Phosphate [cytoplasm] | several | - | HK20_08545 | -
Putrescine transport via ABC system | ATP [cytoplasm] + H2O [cytoplasm] + Putrescine [extracellular] → ADP [cytoplasm] + H+ [cytoplasm] + Phosphate [cytoplasm] + Putrescine [cytoplasm] | several | 3.6.3.31 | HK20_03770 and HK20_03775 | -
Sulfate transport in via proton symport | H+ [extracellular] + Sulfate [extracellular] ⇌ H+ [cytoplasm] + Sulfate [cytoplasm] | several | - | HK20_03060 or HK20_11735 | -
Spermidine transport via ABC system | ATP [cytoplasm] + H2O [cytoplasm] + Spermidine [extracellular] → ADP [cytoplasm] + H+ [cytoplasm] + Phosphate [cytoplasm] + Spermidine [cytoplasm] | several | 3.6.3.31 | HK20_03770 and HK20_03775 | -
Sulfate transport via ABC system | ATP [cytoplasm] + H2O [cytoplasm] + Sulfate [extracellular] → ADP [cytoplasm] + H+ [cytoplasm] + Phosphate [cytoplasm] + Sulfate [cytoplasm] | several | 3.6.3.25 | HK20_01300 and HK20_01305 and HK20_01310 and HK20_06505 | -
SULFACabc | ATP [cytoplasm] + H2O [cytoplasm] + sulfoacetate [extracellular] → ADP [cytoplasm] + H+ [cytoplasm] + Phosphate [cytoplasm] + sulfoacetate [cytoplasm] | several | - | HK20_08545 | -
Taurine transport via ABC system | ATP [cytoplasm] + H2O [cytoplasm] + Taurine [extracellular] → ADP [cytoplasm] + H+ [cytoplasm] + Phosphate [cytoplasm] + Taurine [cytoplasm] | several | 3.6.3.36 | HK20_08545 or HK20_08540 or HK20_12615 | -
Thiosulfate transport via ABC system | ATP [cytoplasm] + H2O [cytoplasm] + Thiosulfate [extracellular] → ADP [cytoplasm] + H+ [cytoplasm] + Phosphate [cytoplasm] + Thiosulfate [cytoplasm] | several | 3.6.3.25 | HK20_01310 and HK20_01300 and HK20_01305 and HK20_06505 | -
Acetaldehyde reversible transport | Acetaldehyde [extracellular] ⇌ Acetaldehyde [cytoplasm] | several | - | non-geneassociatedreaction | -
AACOAt4 | Acetoacetyl-CoA [extracellular] → Acetoacetyl-CoA [cytoplasm] | several | - | - | -
ACETOLt | Acetol [cytoplasm] ⇌ Acetol [extracellular] | several | - | - | -
N-Acetyl-D-glucosamine transport via PEP:Pyr PTS | N-Acetyl-D-glucosamine [extracellular] + Phosphoenolpyruvate [cytoplasm] → N-Acetyl-D-glucosamine 6-phosphate [cytoplasm] + Pyruvate [cytoplasm] | several | - | - | -
Acetate transport via diffusion (extracellular to periplasm) | Acetate [extracellular] ⇌ Acetate [periplasm] | several | - | - | -
Acetate reversible transport via proton symport (periplasm) | Acetate [periplasm] + H+ [periplasm] ⇌ Acetate [cytoplasm] + H+ [cytoplasm] | several | - | HK20_02680 | -
Na+/Acetate symport (periplasm) | Acetate [periplasm] + Sodium [periplasm] → Acetate [cytoplasm] + Sodium [cytoplasm] | several | - | HK20_00070 | -
ACTNRdiff | R Acetoin [extracellular] ⇌ R Acetoin [cytoplasm] | several | - | - | -
ACTNSdiff | S Acetoin [extracellular] ⇌ S Acetoin [cytoplasm] | several | - | - | -
2 oxoglutarate reversible transport via symport | 2-Oxoglutarate [extracellular] + H+ [extracellular] ⇌ 2-Oxoglutarate [cytoplasm] + H+ [cytoplasm] | several | - | HK20_08325 | -
L-arabinose transport via proton symport | L-Arabinose [extracellular] + H+ [extracellular] ⇌ L-Arabinose [cytoplasm] + H+ [cytoplasm] | several | - | HK20_05930 | -
BTDt1-SS | (S,S)-2,3-Butanediol [cytoplasm] ⇌ (S,S)-2,3-Butanediol [extracellular] | several | - | - | -
D-LACt2 | H+ [extracellular] + D-Lactate [extracellular] ⇌ H+ [cytoplasm] + D-Lactate [cytoplasm] | several | - | HK20_02815 | -
ETHAt2 | Ethanolamine [extracellular] + H+ [extracellular] ⇌ Ethanolamine [cytoplasm] + H+ [cytoplasm] | several | - | HK20_04230 | -
Ethanol transport via diffusion (extracellular to periplasm) | Ethanol [extracellular] ⇌ Ethanol [periplasm] | several | - | - | -
Ethanol reversible transport via diffusion (periplasm) | Ethanol [periplasm] ⇌ Ethanol [cytoplasm] | several | - | - | -
Formaldehyde transport via diffusion (extracellular to periplasm) | Formaldehyde [cytoplasm] ⇌ Formaldehyde [extracellular] | several | - | - | -
Formate transport via diffusion (extracellular to periplasm) | Formate [extracellular] ⇌ Formate [periplasm] | several | - | - | -
FORtpp | Formate [periplasm] ⇌ Formate [cytoplasm] | several | - | - | -
Fumarate reversible transport via symport | Fumarate [extracellular] + H+ [extracellular] ⇌ Fumarate [cytoplasm] + H+ [cytoplasm] | several | - | HK20_04980 | -
D galactose transport in via proton symport | D-Galactose [extracellular] + H+ [extracellular] → D-Galactose [cytoplasm] + H+ [cytoplasm] | several | - | HK20_05930 | -
D-glucose transport via ABC system (periplasm) | ATP [cytoplasm] + D-Glucose [periplasm] + H2O [cytoplasm] → ADP [cytoplasm] + D-Glucose [cytoplasm] + H+ [cytoplasm] + Phosphate [cytoplasm] | several | 3.6.3.17 | - | -
D-gluconate transport via proton symport, reversible (periplasm) | D-Gluconate [periplasm] + H+ [periplasm] ⇌ D-Gluconate [cytoplasm] + H+ [cytoplasm] | several | - | - | -
D-gluconate transport via diffusion (extracellular to periplasm) | D-Gluconate [periplasm] ⇌ D-Gluconate [extracellular] | several | - | HK20_05070 | -
GLCt | D-Glucose [extracellular] + H+ [extracellular] → D-Glucose [cytoplasm] + H+ [cytoplasm] | several | - | - | -
Glycolate transport via proton symport, reversible | Glycolate [extracellular] + H+ [extracellular] ⇌ Glycolate [cytoplasm] + H+ [cytoplasm] | several | - | HK20_02815 | -
Glycerol transport via channel | Glycerol [cytoplasm] ⇌ Glycerol [extracellular] | several | - | HK20_04110 | -
L-LACt2 | H+ [extracellular] + L-Lactate [extracellular] ⇌ H+ [cytoplasm] + L-Lactate [cytoplasm] | several | - | HK20_02815 | -
MALDt | 2 H+ [extracellular] + D-Malate [extracellular] → 2 H+ [cytoplasm] + D-Malate [cytoplasm] | several | - | HK20_04980 | -
MALt2 | H+ [extracellular] + L-Malate [extracellular] ⇌ H+ [cytoplasm] + L-Malate [cytoplasm] | several | - | HK20_04980 | -
D-mannose transport via PEP:Pyr PTS | D-Mannose [extracellular] + Phosphoenolpyruvate [cytoplasm] → D-Mannose 6-phosphate [cytoplasm] + Pyruvate [cytoplasm] | several | - | - | -
Methylglyoxal transport (cytosol to extracellular) | Methylglyoxal [cytoplasm] ⇌ Methylglyoxal [extracellular] | several | - | - | -
OROt6 | H+ [extracellular] + Orotate [extracellular] ⇌ H+ [cytoplasm] + Orotate [cytoplasm] | several | - | HK20_04980 | -
Succinate transport via diffusion (extracellular to periplasm) | Succinate [extracellular] ⇌ Succinate [periplasm] | several | - | - | -
Succinate transport via diffusion in (periplasm) | Succinate [periplasm] ⇌ Succinate [cytoplasm] | several | - | HK20_04980 | -
Succinate transport via proton symport (2 H) (periplasm) | 2 H+ [periplasm] + Succinate [periplasm] → 2 H+ [cytoplasm] + Succinate [cytoplasm] | several | - | HK20_02680 | -
SUCCOAtr | Succinyl-CoA [extracellular] ⇌ Succinyl-CoA [cytoplasm] | several | - | - | -
Sucrose transport transport via diffusion (extracellular to periplasm) | Sucrose [extracellular] ⇌ Sucrose [periplasm] | several | - | - | -
SUCRt | Sucrose [periplasm] ⇌ Sucrose [cytoplasm] | several | - | - | -
Trehalose transport via PEP:Pyr PTS | Phosphoenolpyruvate [cytoplasm] + Trehalose [extracellular] → Pyruvate [cytoplasm] + alpha,alpha'-Trehalose 6-phosphate [cytoplasm] | several | 2.7.1.69 | - | -
D xylose reversible transport | H+ [extracellular] + D-Xylose [extracellular] ⇌ H+ [cytoplasm] + D-Xylose [cytoplasm] | several | - | HK20_05930 | -
ASO3tr | arsenite [cytoplasm] + ATP [cytoplasm] + H2O [cytoplasm] → ADP [cytoplasm] + arsenite [extracellular] + H+ [cytoplasm] + Phosphate [cytoplasm] | several | 3.6.3.16 | - | -
Calcium (Ca+2) transport out via proton antiport (periplasm) | Calcium [cytoplasm] + H+ [periplasm] → Calcium [periplasm] + H+ [cytoplasm] | several | - | - | -
Calcium (Ca+2) transport via diffusion (extracellular to periplasm) | Calcium [extracellular] ⇌ Calcium [periplasm] | several | 3.6.3.8 | - | -
Calcium / sodium antiporter (1:1) | Calcium [cytoplasm] + Sodium [periplasm] ⇌ Calcium [periplasm] + Sodium [cytoplasm] | several | - | - | -
Cobinamide transport via ABC system (uptake, periplasm) | ATP [cytoplasm] + Cobinamide [extracellular] + H2O [cytoplasm] → ADP [cytoplasm] + Cobinamide [cytoplasm] + H+ [cytoplasm] + Phosphate [cytoplasm] | several | 3.6.3.33 | - | -
Cob(1)alamin transport via ABC system | ATP [cytoplasm] + Cob(I)alamin [extracellular] + H2O [cytoplasm] → ADP [cytoplasm] + Cob(I)alamin [cytoplasm] + H+ [cytoplasm] + Phosphate [cytoplasm] | several | 3.6.3.33 | - | -
Cadmium transport out via ABC system | ATP [cytoplasm] + Cadmium [cytoplasm] + H2O [cytoplasm] → ADP [cytoplasm] + Cadmium [extracellular] + H+ [cytoplasm] + Phosphate [cytoplasm] | several | 3.6.3.3, 3.6.3.46 | HK20_12185 or HK20_12445 | -
CD2t3 | Cadmium [cytoplasm] + H+ [extracellular] → Cadmium [extracellular] + H+ [cytoplasm] | several | - | HK20_09325 | -
CLt3_2 | 2 Chloride [extracellular] + H+ [cytoplasm] → 2 Chloride [cytoplasm] + H+ [extracellular] | several | - | HK20_09335 | -
Chloride ion transport in via diffusion | Chloride [extracellular] → Chloride [cytoplasm] | several | - | HK20_02925 | -
CO2ex | CO2 [cytoplasm] → CO2 [extracellular] | several | - | - | -
COBALT2t3 | Co2+ [cytoplasm] + H+ [extracellular] → Co2+ [extracellular] + H+ [cytoplasm] | several | - | HK20_09325 | -
Cobalt (Co+2) transport via diffusion (extracellular to cytoplasm) | Co2+ [cytoplasm] ⇌ Co2+ [extracellular] | several | - | HK20_03240 | -
CU1abc | ATP [cytoplasm] + Cu+ [cytoplasm] + H2O [cytoplasm] → ADP [cytoplasm] + Cu+ [extracellular] + H+ [cytoplasm] + Phosphate [cytoplasm] | several | - | HK20_12185 or HK20_12445 | -
FE2t2 | Fe2+ [extracellular] + H+ [extracellular] → Fe2+ [cytoplasm] + H+ [cytoplasm] | several | - | fig|1670660.4.peg.2047 | -
Iron (III) transport via diffusion (extracellular to periplasm) | Fe3+ [extracellular] ⇌ Fe3+ [cytoplasm] | several | - | - | -
FECabc | ATP [cytoplasm] + 2 Citrate [extracellular] + Fe3+ [extracellular] + H2O [cytoplasm] → ADP [cytoplasm] + 2 Citrate [cytoplasm] + Fe3+ [cytoplasm] + H+ [cytoplasm] + Phosphate [cytoplasm] | several | - | fig|1670660.4.peg.3302 | -
H2Ot2pp | H2O [cytoplasm] ⇌ H2O [periplasm] | several | - | - | -
H2O transport via diffusion (extracellular to periplasm) | H2O [periplasm] ⇌ H2O [extracellular] | several | - | - | -
Hydrogen sulfide oxidation | Hydrogen sulfide + 2 O2 → 2 H+ + Sulfate | cytoplasm | - | - | -
H2Str | Hydrogen sulfide [cytoplasm] ⇌ Hydrogen sulfide [extracellular] | several | - | - | -
HG2abc | ATP [cytoplasm] + H2O [cytoplasm] + Hg2+ [cytoplasm] → ADP [cytoplasm] + H+ [cytoplasm] + Hg2+ [extracellular] + Phosphate [cytoplasm] | several | - | HK20_12185 or HK20_12445 | -
Proton transport via diffusion (extracellular to periplasm) | H+ [periplasm] ⇌ H+ [extracellular] | several | - | - | -
Htpp | H+ [cytoplasm] ⇌ H+ [periplasm] | several | - | - | -
Magnesium transport in/out via permease (no H+) | magnesium [cytoplasm] ⇌ magnesium [extracellular] | several | - | HK20_03240 | -
Molybdate transport via ABC system | ATP [cytoplasm] + H2O [cytoplasm] + Molybdate [extracellular] → ADP [cytoplasm] + H+ [cytoplasm] + Molybdate [cytoplasm] + Phosphate [cytoplasm] | several | 3.6.3.29 | HK20_01310 and HK20_01300 and HK20_01305 and HK20_06505 | -
Sodium proton antiporter (H:NA is 2) | 2 H+ [extracellular] + Sodium [cytoplasm] → 2 H+ [cytoplasm] + Sodium [extracellular] | several | - | HK20_06440 or HK20_09110 or HK20_01835 or HK20_02290 | -
Oxygen transport via diffusion (extracellular to periplasm) | O2 [extracellular] → O2 [cytoplasm] | several | - | - | -
PBt | Lead [cytoplasm] + ATP [cytoplasm] + H2O [cytoplasm] → Lead [extracellular] + ADP [cytoplasm] + H+ [cytoplasm] + Phosphate [cytoplasm] | several | - | HK20_12185 or HK20_12445 | -
Phosphate transport via ABC system | ATP [cytoplasm] + H2O [cytoplasm] + Phosphate [extracellular] ⇌ ADP [cytoplasm] + H+ [cytoplasm] + 2 Phosphate [cytoplasm] | several | 3.6.3.27 | (HK20_08925 or HK20_03190) and HK20_02275 and HK20_02280 and HK20_02270 | -
Phosphate reversible transport via symport (periplasm) | H+ [periplasm] + Phosphate [periplasm] ⇌ H+ [cytoplasm] + Phosphate [cytoplasm] | several | - | HK20_04990 | -
PIuabc | ATP [cytoplasm] + H2O [cytoplasm] + Phosphate [periplasm] → ADP [cytoplasm] + H+ [cytoplasm] + 2 Phosphate [cytoplasm] | several | - | HK20_02275 and HK20_02270 and HK20_02280 and HK20_03190 | -
5-Methylthio-D-ribose transport via proton diffusion (extracellular to periplasm) | 5-Methylthio-D-ribose [cytoplasm] → 5-Methylthio-D-ribose [extracellular] | several | - | - | -
ALLTNt | Allantoin [extracellular] + H+ [extracellular] ⇌ Allantoin [cytoplasm] + H+ [cytoplasm] | several | - | HK20_09930 | -
dUMPt | dUMP [extracellular] + H+ [extracellular] ⇌ dUMP [cytoplasm] + H+ [cytoplasm] | several | - | - | -
Hypoxanthine transport | H+ [extracellular] + Hypoxanthine [extracellular] ⇌ H+ [cytoplasm] + Hypoxanthine [cytoplasm] | several | - | HK20_00220 | -
L-Methionine S-oxide transport via ABC system | ATP [cytoplasm] + H2O [cytoplasm] + L-Methionine Sulfoxide [extracellular] → ADP [cytoplasm] + H+ [cytoplasm] + L-Methionine Sulfoxide [cytoplasm] + Phosphate [cytoplasm] | several | - | HK20_00040 and HK20_00035 and HK20_00030 | -
Uracil transport in via proton symport | H+ [extracellular] + Uracil [extracellular] ⇌ H+ [cytoplasm] + Uracil [cytoplasm] | several | - | HK20_09930 | -
XANt2r | H+ [extracellular] + Xanthine [extracellular] ⇌ H+ [cytoplasm] + Xanthine [cytoplasm] | several | - | fig|1670660.4.peg.3241 or fig|1670660.4.peg.161 or fig|1670660.4.peg.1034 | -
MNXR81564 | Adenosylcobalamin [extracellular] + ATP [cytoplasm] + H2O [cytoplasm] ⇌ Adenosylcobalamin [cytoplasm] + ADP [cytoplasm] + H+ [cytoplasm] + Phosphate [cytoplasm] | several | - | - | -
Biotin ABC transporter | Biotin [extracellular] + H+ [extracellular] ⇌ Biotin [cytoplasm] + H+ [cytoplasm] | several | - | - | -
NMN permease | Nicotinamide D-ribonucleotide [cytoplasm] ⇌ Nicotinamide D-ribonucleotide [extracellular] | several | - | HK20_09405 | -
PDX5Pt | Pyridoxine 5-phosphate [cytoplasm] ⇌ Pyridoxine 5-phosphate [extracellular] | several | - | - | -
PNTOt | Sodium [extracellular] + (R)-Pantothenate [extracellular] ⇌ Sodium [cytoplasm] + (R)-Pantothenate [cytoplasm] | several | - | - | -
RIBFLVt | H+ [cytoplasm] + Riboflavin [cytoplasm] ⇌ H+ [extracellular] + Riboflavin [extracellular] | several | - | - | -
THFt | 5,6,7,8-Tetrahydrofolate [cytoplasm] ⇌ 5,6,7,8-Tetrahydrofolate [extracellular] | several | - | - | -
THMt | H+ [cytoplasm] + Thiamin [cytoplasm] ⇌ H+ [extracellular] + Thiamin [extracellular] | several | - | HK20_09930 | -
L-methionine transport via ABC system | ATP [cytoplasm] + H2O [cytoplasm] + L-Methionine [extracellular] → ADP [cytoplasm] + H+ [cytoplasm] + L-Methionine [cytoplasm] + Phosphate [cytoplasm] | several | - | HK20_00040 and HK20_00035 and HK20_00030 | -
L methionine transport out via proton antiport | H+ [extracellular] + L-Methionine [cytoplasm] → H+ [cytoplasm] + L-Methionine [extracellular] | several | - | - | -
Copper transport via ABC system | ATP [cytoplasm] + Cu2+ [extracellular] + H2O [cytoplasm] → ADP [cytoplasm] + Cu2+ [cytoplasm] + H+ [cytoplasm] + Phosphate [cytoplasm] | several | 3.6.3.4 | HK20_12185 or HK20_12445 | -
Copper export via ATPase | ATP [cytoplasm] + Cu2+ [cytoplasm] + H2O [cytoplasm] → ADP [cytoplasm] + Cu2+ [extracellular] + H+ [cytoplasm] + Phosphate [cytoplasm] | several | 3.6.3, 3.6.3.4 | HK20_12185 or HK20_12445 | -
Kt2 | H+ [extracellular] + potassium [extracellular] → H+ [cytoplasm] + potassium [cytoplasm] | several | - | HK20_02940 | -
Kt3 | H+ [extracellular] + potassium [cytoplasm] → H+ [cytoplasm] + potassium [extracellular] | several | - | fig|1670660.4.peg.379 or fig|1670660.4.peg.3131 | -
MN2t3 | H+ [extracellular] + Mn2+ [cytoplasm] → H+ [cytoplasm] + Mn2+ [extracellular] | several | - | HK20_09325 | -
Manganese transport in via proton symport | H+ [extracellular] + Mn2+ [extracellular] → H+ [cytoplasm] + Mn2+ [cytoplasm] | several | - | fig|1670660.4.peg.2047 | -
NI2t3 | H+ [extracellular] + nickel [cytoplasm] → H+ [cytoplasm] + nickel [extracellular] | several | - | HK20_09325 | -
Nickel transport via ABC system | ATP [cytoplasm] + H2O [cytoplasm] + nickel [extracellular] → ADP [cytoplasm] + H+ [cytoplasm] + nickel [cytoplasm] + Phosphate [cytoplasm] | several | 3.6.3.24 | fig|1670660.4.peg.2907 | -
ZN2t3 | H+ [extracellular] + Zinc [cytoplasm] → H+ [cytoplasm] + Zinc [extracellular] | several | - | HK20_09325 | -
Zinc transport via ABC system | ATP [cytoplasm] + H2O [cytoplasm] + Zinc [extracellular] → ADP [cytoplasm] + H+ [cytoplasm] + Phosphate [cytoplasm] + Zinc [cytoplasm] | several | 3.6.3.5 | HK20_02705 and HK20_02700 and HK20_02855 | -

Genes: HK20_04030, HK20_04035, HK20_03055, HK20_00510, HK20_04980, HK20_02970, HK20_04895, HK20_00040, HK20_00035, HK20_00030, HK20_09980, HK20_08325, HK20_09955, HK20_11970, HK20_05260, HK20_12615, HK20_08540, HK20_08545, HK20_03770, HK20_03775, HK20_03060, HK20_11735, HK20_01300, HK20_01305, HK20_01310, HK20_06505, non-geneassociatedreaction, HK20_02680, HK20_00070, HK20_05930, HK20_02815, HK20_04230, HK20_05070, HK20_04110, HK20_12185, HK20_12445, HK20_09325, HK20_09335, HK20_02925, HK20_03240, fig|1670660.4.peg.2047, fig|1670660.4.peg.3302, HK20_02940, fig|1670660.4.peg.379, fig|1670660.4.peg.3131, HK20_06440, HK20_09110, HK20_01835, HK20_02290, fig|1670660.4.peg.2907, HK20_08925, HK20_03190, HK20_02275, HK20_02280, HK20_02270, HK20_04990, HK20_02705, HK20_02700, HK20_02855, HK20_09930, HK20_00220, fig|1670660.4.peg.3241, fig|1670660.4.peg.161, fig|1670660.4.peg.1034, HK20_09405

Subsystem: Transport